marneral biosynthesis

Organism: Arabidopsis thaliana
Source: AraCyc PMN 17

Identifier: PWY-6005
Pathway class: Triterpenoid Biosynthesis
Linked pathways: (3S)-2,3-epoxy-2,3-dihydrosqualene -> epoxysqualene biosynthesis
References: PMID 16425307, 15208422

Summary:
Supporting evidence for this pathway in Arabidopsis thaliana col: Enzyme(s) that catalyzes one or more of the key reactions in this pathway were predicted in Arabidopsis thaliana col. Summary from MetaCyc: Triterpene compounds are plant secondary metabolites that are often involved in plant defense and may also have beneficial effects when ingested by humans.They arise from numerous different cyclizations of 2,3-oxidosqualene catalyzed by various oxidosqualene cyclases (OSCs) [PMID 16581287, 17446857, 10536024]. Attempts to determine the functional specificity of members of the OSC family of enzymes in Arabidopsis led to the discovery that MRN1 produces marneral when expressed in yeast [PMID 15208422]. While this compound has not yet been isolated from Arabidopsis or any other plants, the iridals produced by members of the Iridaceae are believed to arise through the formation of a marneral or marneral-like intermediate. A later study discovered the cytochrome P-450 AT5G42590, which catalyzes the hydroxylation of marneral to 23-hydroxymarneral [PMID 23570231, 28734978].

Reaction steps:
1. (3S)-2,3-epoxy-2,3-dihydrosqualene => marneral (EC 5.4.99.53; RXN-9664)
   enzyme: marneral synthase, encoded by MRN1 (AT5G42600); evidence: PMID 16425307. Note: Marneral synthase is one of a family of 13 putative oxidosqualene cyclases (OSCs) in Arabidopsis thaliana. MRN1, expressed in yeast, generates marneral through an atypical reaction mechanism [PMID 16425307]. Oxidosqualene is first transformed into a bicyclic intermediate. Then, following a 1,2 shift to a C5 cation, cleavage of Ring A by a Grob fragmentation leads to the production of marneral [PMID 16425307]. When expressed in yeast, MRN1 also produces the minor products achilleol A and camelliol C [PMID 16425307]. Iridal compounds that are hypothesized to arise from a marneral-like precursor are produced in members of the family Iridaceae. But sequence comparisons with monocot OSCs indicate that MRN1 probably evolved independently. It appears more closely related to the pentacyclic terpene synthases found in eudicots even though it produces a monocyclic terpene end product [PMID 16425307]. Alignments between MRN1 and OSCs from other species suggest that the substitution of a glycine residue for a conserved cysteine, and the loss of two conserved residues between amino acids 730 and 731 may help to explain the behavior of MRN1 [PMID 16425307].
2. marneral + dioxygen + a reduced [NADPH-hemoprotein reductase] => 23-hydroxymarneral + an oxidized [NADPH-hemoprotein reductase] + H2O (EC 1.14.14; RXN-19693)
   enzyme: enzyme, encoded by AT5G42590, AT4G20235

Genes (3): MRN1, CYP71A16, CYP71A28
